kaempferide triglycoside biosynthesis

Organisms with evidence: Solanum habrochaites
Source: MetaCyc

Identifier: PWY-7166
Pathway class: Flavonol Biosynthesis
Linked pathways: kaempferol -> flavonol biosynthesis
Expected taxonomic range: Gunneridae
Expected taxonomic range: Gunneridae

Reaction steps:
1. S-adenosyl-L-methionine + kaempferol => H+ + S-adenosyl-L-homocysteine + kaempferide (EC 2.1.1.155; 2.1.1.155-RXN)
   enzyme: kaempferol 4'-O-methyltransferase [Solanum habrochaites], encoded by MOMT2 (F2YTN5)
   enzyme: kaempferol 4'-O-methyltransferase, gene not recorded (protein flavonoid 4'-O-methyltransferase); inhibited by mercuriphenyl acetate, iodoacetamide
2. UDP-α-D-glucose + kaempferide => kaempferide 3-O-glucoside + UDP + H+ (EC 2.4.1.-; RXN-13941)
   enzyme: kaempferide 3-O-glucosyltransferase (F3GT1), gene not recorded (protein flavonoid 3-O-glucosyltransferase); activated by Mg2+; inhibited by mercuriphenyl acetate, p-chloromercuribenzoate, Cu2+, Zn2+, N-ethylmaleimide
   enzyme: kaempferide 3-O-glucosyltransferase (F3GT2), gene not recorded (protein flavonoid 3-O-glucosyltransferase); activated by Mg2+; inhibited by Cu2+, N-ethylmaleimide, Zn2+, mercuriphenyl acetate, p-chloromercuribenzoate
3. UDP-β-L-rhamnose + kaempferide 3-O-glucoside => kaempferide 3-O-β-D-glucopyranosyl -(1->2)-O-α-L-rhamnoside + UDP + H+ (EC 2.4.1.-; RXN-13942)
   enzyme: kaempferide 3-glucoside L-rhamnosyltransferase, gene not recorded
4. UDP-α-D-glucose + kaempferide 3-O-β-D-glucopyranosyl -(1->2)-O-α-L-rhamnoside => kaempferide triglycoside + UDP + H+ (EC 2.4.1.-; RXN-13943)
   enzyme: kaempferide 3-glucopyranosyl L-rhamnoside glucosyltransferase, gene not recorded

Genes (1): MOMT2
